Reaction catalysed:
- L-seryl-[protein] + ATP = O-phospho-L-seryl-[protein] + ADP + H(+)
- L-threonyl-[protein] + ATP = O-phospho-L-threonyl-[protein] + ADP + H(+)
- L-tyrosyl-[protein] + ATP = O-phospho-L-tyrosyl-[protein] + ADP + H(+)
Rhea reactions: L-tyrosyl-[protein] + ATP = O-phospho-L-tyrosyl-[protein] + ADP + H(+) (RHEA:10596); L-seryl-[protein] + ATP = O-phospho-L-seryl-[protein] + ADP + H(+) (RHEA:17989); L-threonyl-[protein] + ATP = O-phospho-L-threonyl-[protein] + ADP + H(+) (RHEA:46608)
Cofactors recorded on its proteins: Mg(2+) (22), Mn(2+) (9)

Swiss-Prot proteins (82 in 28 organisms):
- Apis mellifera (Honeybee): DSTYK (Q1L6Q1)
- Arabidopsis thaliana (Mouse-ear cress): AFC1 (P51566), AFC2 (P51567), AFC3 (P51568), SD129 (O64782), YAK1 (Q8RWH3)
- Bos taurus (Bovine): CLK3 (Q3SX21), DSTYK (Q4TVR5)
- Caenorhabditis briggsae: mbk-1 (A8X4H1), mbk-2 (A8WJR8)
- Caenorhabditis elegans: mbk-1 (Q8WQL7), mbk-2 (Q9XTF3)
- Canis lupus familiaris (Dog) (Canis familiaris): DSTYK (Q4VSN4)
- Danio rerio (Zebrafish) (Brachydanio rerio): dstyk (Q4VSN1), ttk (Q8AYG3)
- Dictyostelium discoideum (Social amoeba): dyrk1 (Q76NV1), dyrk2 (Q54BC9), pyk3 (Q54I36), yakA (Q54QV3), zakA (Q75JK0), zak2 (Q552C6)
- Drosophila melanogaster (Fruit fly): Doa (P49762), Dyrk2 (Q9V3D5), Dyrk3 (P83102), mnb (P49657)
- Encephalitozoon cuniculi (strain GB-M1) (Microsporidian parasite): YAK1 (Q8SQZ4)
- Gallus gallus (Chicken): DSTYK (Q6XUX0), DYRK2 (Q5ZIU3)
- Homo sapiens (Human): CLK1 (P49759), CLK2 (P49760), CLK3 (P49761), CLK4 (Q9HAZ1), DSTYK (Q6XUX3), DYRK1A (Q13627), DYRK1B (Q9Y463), DYRK2 (Q92630), DYRK3 (O43781), DYRK4 (Q9NR20), TESK1 (Q15569), TESK2 (Q96S53), TTK (P33981)
- Macaca fascicularis (Crab-eating macaque) (Cynomolgus monkey): DYRK3 (Q4R6S5), TTK (Q4R945)
- Macaca mulatta (Rhesus macaque): DSTYK (Q20CR4)
- Mus musculus (Mouse): Clk1 (P22518), Clk2 (O35491), Clk3 (O35492), Clk4 (O35493), Dstyk (Q6XUX1), Dyrk1a (Q61214), Dyrk1b (Q9Z188), Dyrk2 (Q5U4C9), Dyrk3 (Q922Y0), Dyrk4 (Q8BI55), Tesk1 (O70146), Tesk2 (Q8VCT9), Ttk (P35761)
- Oryctolagus cuniculus (Rabbit): DYRK1A (P85051)
- Oryza sativa subsp. indica (Rice): OsI_16820 (A2XW02)
- Oryza sativa subsp. japonica (Rice): STRK1 (Q7XR88)
- Pan troglodytes (Chimpanzee): DSTYK (Q4VSN5)
- Pimephales promelas (Fathead minnow): dstyk (A2CI34)
- Rattus norvegicus (Rat): Clk3 (Q63117), Dstyk (Q6XUX2), Dyrk1a (Q63470), Dyrk3 (Q4V8A3), Tesk1 (Q63572), Tesk2 (Q924U5)
- Saccharomyces cerevisiae (strain ATCC 204508 / S288c) (Baker's yeast): KNS1 (P32350), MCK1 (P21965), RAD53 (P22216), YAK1 (P14680)
- Schizosaccharomyces pombe (strain 972 / ATCC 24843) (Fission yeast): lkh1 (Q10156), mph1 (O94235), pom1 (Q09690)
- Strongylocentrotus purpuratus (Purple sea urchin): DSTYK (A2CI35)
- Takifugu rubripes (Japanese pufferfish) (Fugu rubripes): dstyk (Q4VSN2)
- Tetraodon nigroviridis (Spotted green pufferfish) (Chelonodon nigroviridis): dstyk (Q4VSN3)
- Xenopus laevis (African clawed frog): dstyk (Q67E01), dyrk1a (Q2TAE3)
- Xenopus tropicalis (Western clawed frog) (Silurana tropicalis): dstyk (Q67E00), dyrk1a (Q0IJ08)

This is EC 2.7.12.1, dual-specificity kinase.
Class: Transferases (EC 2.-.-.-) > Transferring phosphorus-containing groups (EC 2.7.-.-) > Dual-specificity kinases (those acting on Ser/Thr and Tyr residues) (EC 2.7.12.-)
Comments:
- This family of enzymes can phosphorylate both Ser/Thr and Tyr residues.
- Formerly EC 2.7.1.37.
